MNXR103811: RE3155

Reaction: 3(S)-hydroxy-tetracosa-12,15,18,21-all-cis-tetraenoyl-CoA = (2E,9Z,12Z,15Z,18Z)-tetracosapentaenoyl-CoA + H2O
Mass and charge balanced.

The same reaction in each source database:
- BiGG RE3155C (RE3155): H2O H2O + 2-trans-9,12,15,18-all-cis-tetracosapentaenoyl-CoA = 3(S)-hydroxy-tetracosa-12,15,18,21-all-cis-tetraenoyl-CoA
- BiGG RE3155R (RE3155): H2O H2O + 2-trans-9,12,15,18-all-cis-tetracosapentaenoyl-CoA = 3(S)-hydroxy-tetracosa-12,15,18,21-all-cis-tetraenoyl-CoA
